Ligand: ins-13
Organism: Caenorhabditis elegans

Receptors in cell-cell communication lists:
daf-2 (Insulin-like receptor): listed by Armingol 2022; Insulin signaling; secreted; ILP to IGFR; literature supported